Reaction: H2O + 2-Aminobenzoyl-QLRSSKQ-N-(2,4-dinitrophenyl)ethylenediamine <-> SSKQ-N-(2,4-dinitrophenyl)ethylenediamine + 2-Aminobenzoyl-QLR (SABIO-RK)

Homo sapiens: Serine endopeptidases (EC 3.4.21), KLK6 (Q92876). Source: Substrate specificity of human kallikrein 6: salt and glycosaminoglycan activation effects (PMID 16321973).
  - 2-Aminobenzoyl-QLRSSKQ-N-(2,4-dinitrophenyl)ethylenediamine + H2O => SSKQ-N-(2,4-dinitrophenyl)ethylenediamine + 2-Aminobenzoyl-QLR; recombinant; pH 7.5, 37 °C; Km(2-Aminobenzoyl-QLRSSKQ-N-(2,4-dinitrophenyl)ethylenediamine) 4.9e-06 M, concentration(2-Aminobenzoyl-QLRSSKQ-N-(2,4-dinitrophenyl)ethylenediamine) 1e-07 to 1e-05 M, kcat 15.3 s^-1, concentration(unknown compound) 7.5e-09 to 1.5e-08 M, kcat/Km(2-Aminobenzoyl-QLRSSKQ-N-(2,4-dinitrophenyl)ethylenediamine) 3.122e+06 M^-1 s^-1
  - 2-Aminobenzoyl-QLRSSKQ-N-(2,4-dinitrophenyl)ethylenediamine + H2O => SSKQ-N-(2,4-dinitrophenyl)ethylenediamine + 2-Aminobenzoyl-QLR; recombinant; pH 9, 37 °C; concentration(2-Aminobenzoyl-QLRSSKQ-N-(2,4-dinitrophenyl)ethylenediamine) 1e-07 to 1e-05 M, kcat 4.2 s^-1, Km(2-Aminobenzoyl-QLRSSKQ-N-(2,4-dinitrophenyl)ethylenediamine) 1.58e-05 M, kcat/Km(2-Aminobenzoyl-QLRSSKQ-N-(2,4-dinitrophenyl)ethylenediamine) 2.66e+05 M^-1 s^-1, concentration(unknown compound) 7.5e-09 to 1.5e-08 M